A compound

[Properties]
  Formula: C3H9S
  Exact mass: 77.0425
  Mol weight: 77.17

[Reactions]
  S-Adenosyl-L-methionine + Dimethyl sulfide <=> S-Adenosyl-L-homocysteine + this compound (R02572, EC 2.1.1.96)
  this compound + Tetrahydrofolate <=> Dimethyl sulfide + 5-Methyltetrahydrofolate (R02573, EC 2.1.1.19)

This compound is Trimethylsulfonium.
KEGG compound C01008

[Cross-references]
  CAS: 676-84-6
  PubChem: 4253
  ChEBI: 17434
  NIKKAJI: J257.549C
